Pathway figure: Potential mechanisms of impairment of vascular NO and H2S signaling processes during oxidative stress: a working hypothesis
Paper: Hydrogen sulfide, an enhancer of vascular nitric oxide signaling: mechanisms and implications. Csaba Szabo. Am J Physiol Cell Physiol. 2017 Jan 1;312(1):C3-C15. PMC5283895, F2
Candidate Homo sapiens genes, from OCR of the figure and alias matching: NOS3, SGCB

Caption: Potential mechanisms of impairment of vascular NO and H2S signaling processes during oxidative stress: a working hypothesis. Vascular oxidative stress increases the consumption of NO and converts it into more deleterious species (e.g., peroxynitrite). Oxidative stress also consumes various eNOS cofactors (e.g., tetrahydrobiopterin, NADPH), which impairs eNOS activity and leads to further oxidant generation from NOS. Vascular oxidant generation may also oxidize sGC, increasing the pool of sGC that is no longer activatable by NO. These processes may form self-amplifying cycles of injury, leading to more oxidant generation from various sources including mitochondrial electron transport chain. The vascular oxidative stress response diminishes cellular H2S levels, either by directly interacting with H2S, or by inactivating its enzymatic sources (e.g., 3-MST). When ambient H2S levels are diminished, vascular oxidative stress is exacerbated and the stimulatory/balancing roles of H2S on the vascular eNOS/sGC/cGMP/PKG pathway are reduced, which, in turn, further impairs eNOS-mediated vascular responses.
